MNXR169431: reaction in the MetaNetX namespace

Reaction: adenosine 3',5'-bisphosphate + an acyl-4'-phosphopantetheine = an acyl-CoA + H2O
Not balanced or not checked.
Compounds:
- adenosine 3',5'-bisphosphate (MNXM1103458; chebi:58343), C10H11N5O10P2, charge -4, SMILES NC1=NC=NC2=C1N=CN2[C@@H]1O[C@H](COP(=O)([O-])[O-])[C@@H](OP(=O)([O-])[O-])[C@H]1O
- an acyl-4'-phosphopantetheine (MNXM163267; chebi:132023), C12H20N2O8PS*, charge -2, SMILES [*]C(=O)SCCNC(=O)CCNC(=O)[C@H](O)C(C)(C)COP(=O)([O-])[O-]
- an acyl-CoA (MNXM729257; chebi:58342), C22H31N7O17P3S*, charge -4, SMILES [*]C(=O)SCCNC(=O)CCNC(=O)[C@H](O)C(C)(C)COP(=O)([O-])OP(=O)([O-])OC[C@H]1O[C@@H](N2C=NC3=C2N=CN=C3N)[C@H](O)[C@@H]1OP(=O)([O-])[O-]
- H2O (WATER; mnx:WATER), H2O, charge 0, SMILES [H]O[H]

The same reaction in each source database:
- Rhea 50044: an acyl-CoA + H2O = an acyl-4'-phosphopantetheine + adenosine 3',5'-bisphosphate + 2 H(+)
